EGFR-ERBB2-PIK3C2A-PIK3C2B complex
Homo sapiens, CORUM

EGF stimulation recruits both PI3K-C2alpha and PI3K-C2beta to the EGFR-containing signaling complex, together with ErbB-2.

Synonyms: EGFR-containing signaling complex
Functions: epidermal growth factor receptor binding; epidermal growth factor receptor signaling pathway
Cell line: human carcinoma-derived A431 cells
Purification: coimmunoprecipitation
Reference: PMID 10805725

Subunits (4):
- EGFR (epidermal growth factor receptor): Epidermal growth factor receptor
- ERBB2 (erb-b2 receptor tyrosine kinase 2): Receptor tyrosine-protein kinase erbB-2
- PIK3C2A (phosphatidylinositol-4-phosphate 3-kinase catalytic subunit type 2 alpha): Phosphatidylinositol 4-phosphate 3-kinase C2 domain-containing subunit alpha
- PIK3C2B (phosphatidylinositol-4-phosphate 3-kinase catalytic subunit type 2 beta): Phosphatidylinositol 4-phosphate 3-kinase C2 domain-containing subunit beta
